A KEGG ortholog group

Reactions catalysed:
D-Ribulose 5-phosphate <=> L-3,4-Dihydroxybutan-2-one 4-phosphate + Formate (R07281)

Pathways:
Riboflavin metabolism (map00740)
Metabolic pathways (map01100)
Biosynthesis of secondary metabolites (map01110)
Biosynthesis of cofactors (map01240)

Modules:
Riboflavin biosynthesis, plants and bacteria, GTP => riboflavin/FMN/FAD (M00125)
Riboflavin biosynthesis, fungi, GTP => riboflavin/FMN/FAD (M00911)

Functional classification:
Enzymes > 4. Lyases > 4.1  Carbon-carbon lyases > 4.1.99  Other carbon-carbon lyases > 4.1.99.12  3,4-dihydroxy-2-butanone-4-phosphate synthase

The ortholog described above: 3,4-dihydroxy 2-butanone 4-phosphate synthase
KEGG ortholog K02858
Symbol: ribB, RIB3
EC: 4.1.99.12

Genes in model organisms:
Saccharomyces cerevisiae (budding yeast): RIB3
Escherichia coli K-12 MG1655: ribB
Schizosaccharomyces pombe (fission yeast): rib3

Cross-references:
COG: COG0108
GO: 0008686

References:
Marx H et al. Overexpression of the riboflavin biosynthetic pathway in Pichia pastoris. Microb Cell Fact 7:23 (2008) doi:10.1186/1475-2859-7-23
